An enzyme

[Reaction]
- 2 thiosulfate + 6-decylubiquinone = tetrathionate + 6-decylubiquinol

[Reactions in KEGG]
- 2 Thiosulfate + Decylubiquinone <=> Tetrathionate + Decylubiquinol (R07177)

[Substrates]
- thiosulfate; 6-decylubiquinone

[Products]
- tetrathionate; 6-decylubiquinol

[Pathways]
- Sulfur metabolism (map00920)
- Metabolic pathways (map01100)
- Microbial metabolism in diverse environments (map01120)
- Sulfur cycle (map01320)

This enzyme is thiosulfate dehydrogenase (quinone).
EC 1.8.5.2
Class: Oxidoreductases > Acting on a sulfur group of donors > With a quinone or similar compound as acceptor
Systematic name: thiosulfate:6-decylubiquinone oxidoreductase
Also called: thiosulfate:quinone oxidoreductase; thiosulphate:quinone oxidoreductase; thiosulfate oxidoreductase, tetrathionate-forming; TQO

[Comment]
- The reaction can also proceed with ferricyanide as the electron acceptor, but more slowly. Unlike EC 1.8.2.2, thiosulfate dehydrogenase, this enzyme cannot utilize cytochrome c as an acceptor.

[Orthologs]
- thiosulfate dehydrogenase (quinone) small subunit (doxA, K16936)
- thiosulfate dehydrogenase (quinone) (doxDA, K05908)
- thiosulfate dehydrogenase (quinone) large subunit (doxD, K16937)

[History]
- EC 1.8.5.2 created 2004

[References]
- Muller FH et al. Coupling of the pathway of sulphur oxidation to dioxygen reduction: characterization of a novel membrane-bound thiosulphate:quinone oxidoreductase. Mol Microbiol 53:1147-60 (2004) PMID:15306018
